EC 3.1.1.96: D-aminoacyl-tRNA deacylase (part 2 of 2)

Reaction catalysed:
- a D-aminoacyl-tRNA + H2O = a tRNA + a D-alpha-amino acid + H(+)
- glycyl-tRNA(Ala) + H2O = tRNA(Ala) + glycine + H(+)
Other names: D-tyrosyl-tRNA(Tyr) aminoacylhydrolase; D-Tyr-tRNA(Tyr) deacylase
Comments:
- The enzyme, found in all domains of life, can cleave mischarged glycyl-tRNA(Ala).
- The enzyme from Escherichia coli can cleave D-tyrosyl-tRNA(Tyr), D-aspartyl-tRNA(Asp) and D-tryptophanyl-tRNA(Trp).
- Whereas the enzyme from the archaeon Pyrococcus abyssi is a zinc protein, the enzyme from Escherichia coli does not carry any zinc.
- Formerly EC 3.6.1.n1.
Class: Hydrolases (EC 3.-.-.-) > Acting on ester bonds (EC 3.1.-.-) > Carboxylic ester hydrolases (EC 3.1.1.-)
Rhea reactions: a D-aminoacyl-tRNA + H2O = a tRNA + a D-alpha-amino acid + H(+) (RHEA:13953); D-tyrosyl-tRNA(Tyr) + H2O = D-tyrosine + tRNA(Tyr) (RHEA:25347); glycyl-tRNA(Ala) + H2O = tRNA(Ala) + glycine + H(+) (RHEA:53744); D-phenylalanyl-tRNA(Phe) + H2O = tRNA(Phe) + D-phenylalanine + H(+) (RHEA:69791); D-aspartyl-tRNA(Asp) + H2O = tRNA(Asp) + D-aspartate + H(+) (RHEA:69795); D-tryptophanyl-tRNA(Trp) + H2O = tRNA(Trp) + D-tryptophan (RHEA:69799)
Cofactors recorded on its proteins: Zn(2+) (58), Co(2+) (1), Mn(2+) (1), Ni(2+) (1)

- Magnetococcus marinus (strain ATCC BAA-1437 / JCM 17883 / MC-1): dtd (A0L7S8)
- Mannheimia succiniciproducens (strain KCTC 0769BP / MBEL55E): dtd (Q65WM2)
- Maridesulfovibrio salexigens (strain ATCC 14822 / DSM 2638 / NCIMB 8403 / VKM B-1763) (Desulfovibrio salexigens): dtd (C6BS14)
- Marinobacter nauticus (strain ATCC 700491 / DSM 11845 / VT8) (Marinobacter aquaeolei): dtd (A1TYQ0)
- Marinomonas sp. (strain MWYL1): dtd (A6VT94)
- Metallosphaera sedula (strain ATCC 51363 / DSM 5348 / JCM 9185 / NBRC 15509 / TH2): dtdA (A4YEU7)
- Methanocaldococcus jannaschii (strain ATCC 43067 / DSM 2661 / JAL-1 / JCM 10045 / NBRC 100440) (Methanococcus jannaschii): dtdA (Q57630)
- Methanococcoides burtonii (strain DSM 6242 / NBRC 107633 / OCM 468 / ACE-M): dtdA (Q12UQ4)
- Methanococcus aeolicus (strain ATCC BAA-1280 / DSM 17508 / OCM 812 / Nankai-3): dtdA (A6UUZ4)
- Methanococcus maripaludis (strain C5 / ATCC BAA-1333): dtdA (A4FY35)
- Methanococcus maripaludis (strain C7 / ATCC BAA-1331): dtdA (A6VFS5)
- Methanococcus maripaludis (strain DSM 14266 / JCM 13030 / NBRC 101832 / S2 / LL): dtdA (Q6LYK1)
- Methanococcus vannielii (strain ATCC 35089 / DSM 1224 / JCM 13029 / OCM 148 / SB): dtdA (A6UP03)
- Methanocorpusculum labreanum (strain ATCC 43576 / DSM 4855 / Z): dtdA (A2STU3)
- Methanoculleus marisnigri (strain ATCC 35101 / DSM 1498 / JR1): dtdA (A3CSJ1)
- Methanopyrus kandleri (strain AV19 / DSM 6324 / JCM 9639 / NBRC 100938): dtdA (P58851)
- Methanoregula boonei (strain DSM 21154 / JCM 14090 / 6A8): dtdA (A7IAL9)
- Methanosarcina acetivorans (strain ATCC 35395 / DSM 2834 / JCM 12185 / C2A): dtdA (P58850)
- Methanosarcina barkeri (strain Fusaro / DSM 804): dtdA (Q46AI3)
- Methanosarcina mazei (strain ATCC BAA-159 / DSM 3647 / Goe1 / Go1 / JCM 11833 / OCM 88) (Methanosarcina frisia): dtdA (Q8PS92)
- Methanosphaera stadtmanae (strain ATCC 43021 / DSM 3091 / JCM 11832 / MCB-3): dtd (Q2NG79)
- Methanosphaerula palustris (strain ATCC BAA-1556 / DSM 19958 / E1-9c): dtdA (B8GIX8)
- Methanospirillum hungatei JF-1 (strain ATCC 27890 / DSM 864 / NBRC 100397 / JF-1): dtdA (Q2FPX3)
- Methanothrix thermoacetophila (strain DSM 6194 / JCM 14653 / NBRC 101360 / PT) (Methanosaeta thermophila): dtdA (A0B5C3)
- Methylacidiphilum infernorum (isolate V4) (Methylokorus infernorum (strain V4)): dtd (B3DVT5)
- Methylibium petroleiphilum (strain ATCC BAA-1232 / LMG 22953 / PM1): dtd (A2SKK9)
- Methylococcus capsulatus (strain ATCC 33009 / NCIMB 11132 / Bath): dtd (Q607L6)
- Micrococcus luteus (strain ATCC 4698 / DSM 20030 / JCM 1464 / CCM 169 / CCUG 5858 / IAM 1056 / NBRC 3333 / NCIMB 9278 / NCTC 2665 / VKM Ac-2230) (Micrococcus lysodeikticus): dtd (C5CCH1)
- Moorella thermoacetica (strain ATCC 39073 / JCM 9320): dtd (Q2RHV8)
- Mus musculus (Mouse): Dtd1 (Q9DD18), Dtd2 (Q8BHA3)
- Mycobacterium avium (strain 104): dtd (A0QGF1)
- Mycobacterium bovis (strain ATCC BAA-935 / AF2122/97): dtd (P63996)
- Mycobacterium bovis (strain BCG / Pasteur 1173P2): dtd (A1KJW2)
- Mycobacterium bovis (strain BCG / Tokyo 172 / ATCC 35737 / TMC 1019): dtd (C1APH7)
- Mycobacterium marinum (strain ATCC BAA-535 / M): dtd (B2HD97)
- Mycobacterium tuberculosis (strain ATCC 25177 / H37Ra): dtd (A5U3R6)
- Mycobacterium tuberculosis (strain ATCC 25618 / H37Rv): dtd (P9WNS9)
- Mycobacterium tuberculosis (strain CDC 1551 / Oshkosh): dtd (P9WNS8)
- Mycobacterium ulcerans (strain Agy99): dtd (A0PSA3)
- Mycobacteroides abscessus (strain ATCC 19977 / DSM 44196 / CCUG 20993 / CIP 104536 / JCM 13569 / NCTC 13031 / TMC 1543 / L948) (Mycobacterium abscessus): dtd (B1MIM7)
- Mycolicibacterium gilvum (strain PYR-GCK) (Mycobacterium gilvum (strain PYR-GCK)): dtd (A4T8S3)
- Mycolicibacterium paratuberculosis (strain ATCC BAA-968 / K-10) (Mycobacterium paratuberculosis): dtd (Q73ZI0)
- Mycolicibacterium smegmatis (strain ATCC 700084 / mc(2)155) (Mycobacterium smegmatis): dtd (A0R080)
- Mycolicibacterium vanbaalenii (strain DSM 7251 / JCM 13017 / BCRC 16820 / KCTC 9966 / NRRL B-24157 / PYR-1) (Mycobacterium vanbaalenii): dtd (A1TDH1)
- Myxococcus xanthus (strain DK1622): dtd (Q1DDE5)
- Natranaerobius thermophilus (strain ATCC BAA-1301 / DSM 18059 / JW/NM-WN-LF): dtd (B2A2F7)
- Natronomonas pharaonis (strain ATCC 35678 / DSM 2160 / CIP 103997 / JCM 8858 / NBRC 14720 / NCIMB 2260 / Gabara) (Halobacterium pharaonis): dtdA (Q3ITN8)
- Nautilia profundicola (strain ATCC BAA-1463 / DSM 18972 / AmH): dtd (B9L8Z4)
- Neisseria gonorrhoeae (strain ATCC 700825 / FA 1090): dtd (Q5F6A6)
- Neisseria gonorrhoeae (strain NCCP11945): dtd (B4RNL5)
- Neisseria meningitidis serogroup A / serotype 4A (strain DSM 15465 / Z2491): dtd (Q9JST7)
- Neisseria meningitidis serogroup B (strain ATCC BAA-335 / MC58): dtd (Q9K143)
- Neisseria meningitidis serogroup C / serotype 2a (strain ATCC 700532 / DSM 15464 / FAM18): dtd (A1KVT7)
- Nitratidesulfovibrio vulgaris (strain ATCC 29579 / DSM 644 / CCUG 34227 / NCIMB 8303 / VKM B-1760 / Hildenborough) (Desulfovibrio vulgaris): dtd (Q72C32)
- Nitratidesulfovibrio vulgaris (strain DP4) (Desulfovibrio vulgaris): dtd (A1VDX8)
- Nitratiruptor sp. (strain SB155-2): dtd (A6Q128)
- Nitrosococcus oceani (strain ATCC 19707 / BCRC 17464 / JCM 30415 / NCIMB 11848 / C-107): dtd (Q3JD71)
- Nocardia farcinica (strain IFM 10152): dtd (Q5Z1P0)
- Oceanobacillus iheyensis (strain DSM 14371 / CIP 107618 / JCM 11309 / KCTC 3954 / HTE831): dtd (Q8EPR6)
- Oenococcus oeni (strain ATCC BAA-331 / PSU-1): dtd (Q04HP9)
- Opitutus terrae (strain DSM 11246 / JCM 15787 / PB90-1): dtd (B1ZZ94)
- Parabacteroides distasonis (strain ATCC 8503 / DSM 20701 / CIP 104284 / JCM 5825 / NCTC 11152): dtd (A6LG62)
- Paraburkholderia phymatum (strain DSM 17167 / CIP 108236 / LMG 21445 / STM815) (Burkholderia phymatum): dtd (B2JGU7)
- Paraburkholderia phytofirmans (strain DSM 17436 / LMG 22146 / PsJN) (Burkholderia phytofirmans): dtd (B2SYK5)
- Paraburkholderia xenovorans (strain LB400): dtd (Q13UB7)
- Paracidovorax citrulli (strain AAC00-1) (Acidovorax citrulli): dtd (A1TUZ5)
- Paracoccus denitrificans (strain Pd 1222): dtd (A1B2U5)
- Pasteurella multocida (strain Pm70): dtd (Q9CKK0)
- Pectobacterium atrosepticum (strain SCRI 1043 / ATCC BAA-672) (Erwinia carotovora subsp. atroseptica): dtd (Q6DB68)
- Pectobacterium carotovorum subsp. carotovorum (strain PC1): dtd (C6DJD2)
- Pediococcus pentosaceus (strain ATCC 25745 / CCUG 21536 / LMG 10740 / 183-1w): dtd (Q03F48)
- Pelobacter propionicus (strain DSM 2379 / NBRC 103807 / OttBd1): dtd (A1ALA7)
- Pelotomaculum thermopropionicum (strain DSM 13744 / JCM 10971 / SI): dtd (A5D3E0)
- Persephonella marina (strain DSM 14350 / EX-H1): dtd (C0QT00)
- Petrotoga mobilis (strain DSM 10674 / SJ95): dtd (A9BIE9)
- Phocaeicola vulgatus (strain ATCC 8482 / DSM 1447 / JCM 5826 / CCUG 4940 / NBRC 14291 / NCTC 11154) (Bacteroides vulgatus): dtd (A6KZN7)
- Photobacterium profundum (strain SS9): dtd (Q6LLR9)
- Photorhabdus laumondii subsp. laumondii (strain DSM 15139 / CIP 105565 / TT01) (Photorhabdus luminescens subsp. laumondii): dtd (Q7N9S2)
- Picosynechococcus sp. (strain ATCC 27264 / PCC 7002 / PR-6) (Agmenellum quadruplicatum): dtd (B1XM75)
- Picrophilus torridus (strain ATCC 700027 / DSM 9790 / JCM 10055 / NBRC 100828 / KAW 2/3): dtdA (Q6L1F5)
- Plasmodium falciparum (isolate 3D7): DTD (Q8IIS0)
- Polaromonas naphthalenivorans (strain CJ2): dtd (A1VJK0)
- Polaromonas sp. (strain JS666 / ATCC BAA-500): dtd (Q124Q1)
- Porphyromonas gingivalis (strain ATCC 33277 / DSM 20709 / CIP 103683 / JCM 12257 / NCTC 11834 / 2561): dtd (B2RM63)
- Porphyromonas gingivalis (strain ATCC BAA-308 / W83): dtd (Q7MTG7)
- Prosthecochloris aestuarii (strain DSM 271 / SK 413): dtd (B4S4I3)
- Proteus mirabilis (strain HI4320): dtd (B4EZB4)
- Protochlamydia amoebophila (strain UWE25): dtd (Q6MEB9)
- Pseudoalteromonas atlantica (strain T6c / ATCC BAA-1087): dtd (Q15NT8)
- Pseudoalteromonas translucida (strain TAC 125): dtd (Q3IJ42)
- Pseudomonas aeruginosa (strain ATCC 15692 / DSM 22644 / CIP 104116 / JCM 14847 / LMG 12228 / 1C / PRS 101 / PAO1): dtd (Q9HUA4)
- Pseudomonas aeruginosa (strain LESB58): dtd (B7V3H2)
- Pseudomonas aeruginosa (strain UCBPP-PA14): dtd (Q02ET8)
- Pseudomonas entomophila (strain DSM 28517 / CCUG 61470 / CECT 7985 / L48): dtd (Q1I3R4)
- Pseudomonas fluorescens (strain ATCC BAA-477 / NRRL B-23932 / Pf-5): dtd (Q4KJM7)
- Pseudomonas fluorescens (strain Pf0-1): dtd (Q3KJE0)
- Pseudomonas fluorescens (strain SBW25): dtd (C3K814)
- Pseudomonas paraeruginosa (strain DSM 24068 / PA7) (Pseudomonas aeruginosa (strain PA7)): dtd (A6VDK2)
- Pseudomonas putida (strain ATCC 47054 / DSM 6125 / CFBP 8728 / NCIMB 11950 / KT2440): dtd (Q88D02)
- Pseudomonas putida (strain ATCC 700007 / DSM 6899 / JCM 31910 / BCRC 17059 / LMG 24140 / F1): dtd (A5WA61)
- Pseudomonas putida (strain GB-1): dtd (B0KM52)
- Pseudomonas putida (strain W619): dtd (B1J2R2)
- Pseudomonas savastanoi pv. phaseolicola (strain 1448A / Race 6) (Pseudomonas syringae pv. phaseolicola (strain 1448A / Race 6)): dtd (Q48PK8)
- Pseudomonas syringae pv. syringae (strain B728a): dtd (Q4ZZH6)
- Pseudomonas syringae pv. tomato (strain ATCC BAA-871 / DC3000): dtd (Q87UX9)
- Psychrobacter arcticus (strain DSM 17307 / VKM B-2377 / 273-4): dtd (Q4FQD6)
- Psychrobacter cryohalolentis (strain ATCC BAA-1226 / DSM 17306 / VKM B-2378 / K5): dtd (Q1Q8K9)
- Psychrobacter sp. (strain PRwf-1): dtd (A5WH93)
- Psychromonas ingrahamii (strain DSM 17664 / CCUG 51855 / 37): dtd (A1T099)
- Pyrobaculum aerophilum (strain ATCC 51768 / DSM 7523 / JCM 9630 / CIP 104966 / NBRC 100827 / IM2): dtdA (Q8ZVE0)
- Pyrobaculum arsenaticum (strain DSM 13514 / JCM 11321 / PZ6): dtdA (A4WL31)
- Pyrobaculum calidifontis (strain DSM 21063 / JCM 11548 / VA1): dtdA (A3MWS2)
- Pyrobaculum islandicum (strain DSM 4184 / JCM 9189 / GEO3): dtdA (A1RS86)
- Pyrobaculum neutrophilum (strain DSM 2338 / JCM 9278 / NBRC 100436 / V24Sta) (Thermoproteus neutrophilus): dtdA (B1Y9H2)
- Pyrococcus abyssi (strain GE5 / Orsay): dtdA (Q9V2R8)
- Pyrococcus furiosus (strain ATCC 43587 / DSM 3638 / JCM 8422 / Vc1): dtdA (P58852)
- Pyrococcus horikoshii (strain ATCC 700860 / DSM 12428 / JCM 9974 / NBRC 100139 / OT-3): dtdA (O57774)
- Ralstonia nicotianae (strain ATCC BAA-1114 / GMI1000) (Ralstonia solanacearum): dtd (Q8Y239)
- Rhodococcus jostii (strain RHA1): dtd (Q0S3F3)
- Rhodococcus opacus (strain B4): dtd (C1B035)
- Rhodopirellula baltica (strain DSM 10527 / NCIMB 13988 / SH1): dtd (Q7UFW2)
- Rippkaea orientalis (strain PCC 8801 / RF-1) (Cyanothece sp. (strain PCC 8801)): dtd (B7K3F6)
- Roseiflexus castenholzii (strain DSM 13941 / HLO8): dtd (A7NLC3)
- Roseiflexus sp. (strain RS-1): dtd (A5UW19)
- Roseobacter denitrificans (strain ATCC 33942 / OCh 114) (Erythrobacter sp. (strain OCh 114)) (Roseobacter denitrificans): dtd (Q168K5)
- Rubrobacter xylanophilus (strain DSM 9941 / JCM 11954 / NBRC 16129 / PRD-1): dtd (Q1ATQ8)
- Ruegeria pomeroyi (strain ATCC 700808 / DSM 15171 / DSS-3) (Silicibacter pomeroyi): dtd (Q5LP58)
- Ruegeria sp. (strain TM1040) (Silicibacter sp.): dtd (Q1GFL4)
- Ruminiclostridium cellulolyticum (strain ATCC 35319 / DSM 5812 / JCM 6584 / H10) (Clostridium cellulolyticum): dtd (B8I3F5)
- Saccharolobus islandicus (strain L.S.2.15 / Lassen #1) (Sulfolobus islandicus): dtdA (C3MJC8)
- Saccharolobus islandicus (strain M.14.25 / Kamchatka #1) (Sulfolobus islandicus): dtdA (C3MTR0)
- Saccharolobus islandicus (strain M.16.27) (Sulfolobus islandicus): dtdA (C3N0C0)
- Saccharolobus islandicus (strain M.16.4 / Kamchatka #3) (Sulfolobus islandicus): dtdA (C4KJG8)
- Saccharolobus islandicus (strain Y.G.57.14 / Yellowstone #1) (Sulfolobus islandicus): dtdA (C3N7X8)
- Saccharolobus islandicus (strain Y.N.15.51 / Yellowstone #2) (Sulfolobus islandicus): dtdA (C3NJ84)
- Saccharolobus solfataricus (strain ATCC 35092 / DSM 1617 / JCM 11322 / P2) (Sulfolobus solfataricus): dtdA (Q97WI2)
- Saccharomyces cerevisiae (strain ATCC 204508 / S288c) (Baker's yeast): DTD1 (Q07648)
- Saccharophagus degradans (strain 2-40 / ATCC 43961 / DSM 17024): dtd (Q21NB9)
- Salinibacter ruber (strain DSM 13855 / M31): dtd (Q2S3D4)
- Salmonella agona (strain SL483): dtd (B5F000)
- Salmonella arizonae (strain ATCC BAA-731 / CDC346-86 / RSK2980): dtd (A9MIA3)
- Salmonella choleraesuis (strain SC-B67): dtd (Q57HI8)
- Salmonella dublin (strain CT_02021853): dtd (B5FP17)
- Salmonella enteritidis PT4 (strain P125109): dtd (B5QWW2)
- Salmonella gallinarum (strain 287/91 / NCTC 13346): dtd (B5RFE5)
- Salmonella heidelberg (strain SL476): dtd (B4TBW0)
- Salmonella newport (strain SL254): dtd (B4SZX0)
- Salmonella paratyphi A (strain AKU_12601): dtd (B5BJ27)
- Salmonella paratyphi A (strain ATCC 9150 / SARB42): dtd (Q5PKE2)
- Salmonella paratyphi B (strain ATCC BAA-1250 / SPB7): dtd (A9MZA2)
- Salmonella paratyphi C (strain RKS4594): dtd (C0Q3J4)
- Salmonella schwarzengrund (strain CVM19633): dtd (B4TPN8)
- Salmonella typhi: dtd (P58532)
- Salmonella typhimurium (strain LT2 / SGSC1412 / ATCC 700720): dtd (P58533)
- Schizosaccharomyces pombe (strain 972 / ATCC 24843) (Fission yeast): dtd1 (O14274)
- Serratia proteamaculans (strain 568): dtd (A8GLH9)
- Shewanella amazonensis (strain ATCC BAA-1098 / SB2B): dtd (A1SB48)
- Shewanella baltica (strain OS155 / ATCC BAA-1091): dtd (A3CZD8)
- Shewanella baltica (strain OS185): dtd (A6WI48)
- Shewanella baltica (strain OS195): dtd (A9KXA7)
- Shewanella baltica (strain OS223): dtd (B8E4B8)
- Shewanella denitrificans (strain OS217 / ATCC BAA-1090 / DSM 15013): dtd (Q12IK4)
- Shewanella frigidimarina (strain NCIMB 400): dtd (Q088X0)
- Shewanella halifaxensis (strain HAW-EB4): dtd (B0TPR8)
- Shewanella loihica (strain ATCC BAA-1088 / PV-4): dtd (A3QIW0)
- Shewanella oneidensis (strain ATCC 700550 / JCM 31522 / CIP 106686 / LMG 19005 / NCIMB 14063 / MR-1): dtd (Q8E988)
- Shewanella pealeana (strain ATCC 700345 / ANG-SQ1): dtd (A8H9H9)
- Shewanella piezotolerans (strain WP3 / JCM 13877): dtd (B8CHJ7)
- Shewanella putrefaciens (strain CN-32 / ATCC BAA-453): dtd (A4Y2G8)
- Shewanella sediminis (strain HAW-EB3): dtd (A8FPZ5)
- Shewanella sp. (strain ANA-3): dtd (A0KRY8)
- Shewanella sp. (strain MR-4): dtd (Q0HNG8)
- Shewanella sp. (strain MR-7): dtd (Q0HQC0)
- Shewanella sp. (strain W3-18-1): dtd (A1REM9)
- Shewanella woodyi (strain ATCC 51908 / MS32): dtd (B1KLY5)
- Shigella boydii serotype 18 (strain CDC 3083-94 / BS512): dtd (B2TVN1)
- Shigella boydii serotype 4 (strain Sb227): dtd (Q31UA6)
- Shigella dysenteriae serotype 1 (strain Sd197): dtd (Q32A57)
- Shigella flexneri: dtd (P0A6M7)
- Shigella flexneri serotype 5b (strain 8401): dtd (Q0SZ73)
- Shigella sonnei (strain Ss046): dtd (Q3YV89)
- Shouchella clausii (strain KSM-K16) (Alkalihalobacillus clausii): dtd (Q5WHP9)
- Sodalis glossinidius (strain morsitans): dtd (Q2NQS5)
- Solibacter usitatus (strain Ellin6076): dtd (Q01RT2)
- Solidesulfovibrio magneticus (strain ATCC 700980 / DSM 13731 / RS-1) (Desulfovibrio magneticus): dtd (C4XMR7)
- Sorangium cellulosum (strain So ce56) (Polyangium cellulosum (strain So ce56)): dtd (A9GKM6)
- Staphylococcus aureus: dtd (P0A028)
- Staphylococcus aureus (strain COL): dtd (Q5HFD0)
- Staphylococcus aureus (strain JH1): dtd (A6U2A1)
- Staphylococcus aureus (strain JH9): dtd (A5ITF7)
- Staphylococcus aureus (strain MRSA252): dtd (Q6GG71)
- Staphylococcus aureus (strain MSSA476): dtd (Q6G8T6)
- Staphylococcus aureus (strain MW2): dtd (P0A027)
- Staphylococcus aureus (strain Mu3 / ATCC 700698): dtd (A7X347)
- Staphylococcus aureus (strain Mu50 / ATCC 700699): dtd (P0A025)
- Staphylococcus aureus (strain N315): dtd (P0A026)
- Staphylococcus aureus (strain NCTC 8325 / PS 47): dtd (Q2FXU2)
- Staphylococcus aureus (strain Newman): dtd (A6QHH5)
- Staphylococcus aureus (strain USA300 / TCH1516): dtd (A8Z2G0)
- Staphylococcus aureus (strain USA300): dtd (Q2FG94)
- Staphylococcus aureus (strain bovine RF122 / ET3-1): dtd (Q2YT97)
- Staphylococcus carnosus (strain TM300): dtd (B9DNG1)
- Staphylococcus epidermidis (strain ATCC 12228 / FDA PCI 1200): dtd (Q8CP01)
- Staphylococcus epidermidis (strain ATCC 35984 / DSM 28319 / BCRC 17069 / CCUG 31568 / BM 3577 / RP62A): dtd (Q5HNR9)
- Staphylococcus haemolyticus (strain JCSC1435): dtd (Q4L6X8)
- Staphylococcus saprophyticus subsp. saprophyticus (strain ATCC 15305 / DSM 20229 / NCIMB 8711 / NCTC 7292 / S-41): dtd (Q49Y71)
- Staphylothermus marinus (strain ATCC 43588 / DSM 3639 / JCM 9404 / F1): dtdA (A3DLP6)
- Stenotrophomonas maltophilia (strain K279a): dtd (B2FIQ2)
- Stenotrophomonas maltophilia (strain R551-3): dtd (B4SKG5)
- Streptococcus agalactiae serotype III (strain NEM316): dtd (P63997)
- Streptococcus agalactiae serotype Ia (strain ATCC 27591 / A909 / CDC SS700): dtd (Q3JZ09)
- Streptococcus agalactiae serotype V (strain ATCC BAA-611 / 2603 V/R): dtd (P63998)
- Streptococcus dysgalactiae subsp. equisimilis (Streptococcus equisimilis): dtd (Q54088)
- Streptococcus equi subsp. equi (strain 4047): dtd (C0M9F6)
- Streptococcus equi subsp. zooepidemicus (strain H70): dtd (C0MF91)
- Streptococcus equi subsp. zooepidemicus (strain MGCS10565): dtd (B4U592)
- Streptococcus gordonii (strain Challis / ATCC 35105 / BCRC 15272 / CH1 / DL1 / V288): dtd (A8AZ80)
- Streptococcus mutans serotype c (strain ATCC 700610 / UA159): dtd (Q8DS08)
- Streptococcus pneumoniae (strain 70585): dtd (C1C8N4)
- Streptococcus pneumoniae (strain ATCC 700669 / Spain 23F-1): dtd (B8ZM41)
- Streptococcus pneumoniae (strain ATCC BAA-255 / R6): dtd (Q8DNX2)
- Streptococcus pneumoniae (strain CGSP14): dtd (B2IRP8)
- Streptococcus pneumoniae (strain Hungary19A-6): dtd (B1I710)
- Streptococcus pneumoniae (strain JJA): dtd (C1CFL4)
- Streptococcus pneumoniae (strain P1031): dtd (C1CLY4)
- Streptococcus pneumoniae (strain Taiwan19F-14): dtd (C1CSR0)
- Streptococcus pneumoniae serotype 19F (strain G54): dtd (B5E6S0)
- Streptococcus pneumoniae serotype 2 (strain D39 / NCTC 7466): dtd (Q04JC5)
- Streptococcus pneumoniae serotype 4 (strain ATCC BAA-334 / TIGR4): dtd (Q97PH3)
- Streptococcus pyogenes serotype M1: dtd (P63999)
- Streptococcus pyogenes serotype M12 (strain MGAS9429): dtd (Q1JJU8)
- Streptococcus pyogenes serotype M18 (strain MGAS8232): dtd (P64001)
- Streptococcus pyogenes serotype M2 (strain MGAS10270): dtd (Q1JEU0)
- Streptococcus pyogenes serotype M28 (strain MGAS6180): dtd (Q48R77)
- Streptococcus pyogenes serotype M3 (strain ATCC BAA-595 / MGAS315): dtd (P0DA80)
- Streptococcus pyogenes serotype M3 (strain SSI-1): dtd (P0DA81)
- Streptococcus pyogenes serotype M4 (strain MGAS10750): dtd (Q1J4K7)
- Streptococcus pyogenes serotype M49 (strain NZ131): dtd (B5XIM6)
- Streptococcus pyogenes serotype M5 (strain Manfredo): dtd (A2RGJ5)
- Streptococcus pyogenes serotype M6 (strain ATCC BAA-946 / MGAS10394): dtd (Q5X9T5)
- Streptococcus sanguinis (strain SK36): dtd (A3CKK5)
- Streptococcus suis (strain 05ZYH33): dtd (A4VY70)
- Streptococcus suis (strain 98HAH33): dtd (A4W4G5)
- Streptococcus thermophilus (strain ATCC BAA-250 / LMG 18311): dtd (Q5M6B2)
- Streptococcus thermophilus (strain ATCC BAA-491 / LMD-9): dtd (Q03MP9)
- Streptococcus thermophilus (strain CNRZ 1066): dtd (Q5M1S1)
- Streptococcus uberis (strain ATCC BAA-854 / 0140J): dtd (B9DTB9)
- Streptomyces avermitilis (strain ATCC 31267 / DSM 46492 / JCM 5070 / NBRC 14893 / NCIMB 12804 / NRRL 8165 / MA-4680): dtd (Q82G71)
- Streptomyces coelicolor (strain ATCC BAA-471 / A3(2) / M145): dtd (Q9K4F6)
- Streptomyces griseus: dtd (Q54235)
- Streptomyces griseus subsp. griseus (strain JCM 4626 / CBS 651.72 / NBRC 13350 / KCC S-0626 / ISP 5235): dtd (B1VS48)
- Stutzerimonas stutzeri (strain A1501) (Pseudomonas stutzeri): dtd (A4VGD5)
- Sulfolobus acidocaldarius (strain ATCC 33909 / DSM 639 / JCM 8929 / NBRC 15157 / NCIMB 11770): dtdA (Q4JCK7)
- Sulfurihydrogenibium sp. (strain YO3AOP1): dtd (B2V7S8)
- Sulfurisphaera tokodaii (strain DSM 16993 / JCM 10545 / NBRC 100140 / 7) (Sulfolobus tokodaii): dtdA (Q96YQ2)
- Symbiobacterium thermophilum (strain DSM 24528 / JCM 14929 / IAM 14863 / T): dtd (Q67LN1)
- Synechocystis sp. (strain ATCC 27184 / PCC 6803 / Kazusa): dtd3 (P73335)
- Syntrophobacter fumaroxidans (strain DSM 10017 / MPOB): dtd (A0LL48)
- Syntrophomonas wolfei subsp. wolfei (strain DSM 2245B / Goettingen): dtd (Q0AYS6)
- Syntrophotalea carbinolica (strain DSM 2380 / NBRC 103641 / GraBd1) (Pelobacter carbinolicus): dtd (Q3A002)
- Syntrophus aciditrophicus (strain SB): dtd (Q2LTS7)
- Teredinibacter turnerae (strain ATCC 39867 / T7901): dtd (C5BPU7)
- Thermoanaerobacter pseudethanolicus (strain ATCC 33223 / 39E) (Clostridium thermohydrosulfuricum): dtd (B0K971)
- Thermoanaerobacter sp. (strain X514): dtd (B0K0N1)
- Thermobifida fusca (strain YX): dtd (Q47KR7)
- Thermococcus gammatolerans (strain DSM 15229 / JCM 11827 / EJ3): dtdA (C5A422)
- Thermococcus kodakarensis (strain ATCC BAA-918 / JCM 12380 / KOD1) (Pyrococcus kodakaraensis (strain KOD1)): dtdA (Q5JH30)
- Thermococcus onnurineus (strain NA1): dtdA (B6YSX3)
- Thermodesulfovibrio yellowstonii (strain ATCC 51303 / DSM 11347 / YP87): dtd (B5YJ89)
- Thermomicrobium roseum (strain ATCC 27502 / DSM 5159 / P-2): dtd (B9L111)
- Thermoplasma acidophilum (strain ATCC 25905 / DSM 1728 / JCM 9062 / NBRC 15155 / AMRC-C165): dtdA (Q9HM47)
- Thermoplasma volcanium (strain ATCC 51530 / DSM 4299 / JCM 9571 / NBRC 15438 / GSS1): dtdA (Q97CM5)
- Thermosipho africanus (strain TCF52B): dtd (B7IDL6)
- Thermosipho melanesiensis (strain DSM 12029 / CIP 104789 / BI429): dtd (A6LML3)
- Thermotoga maritima (strain ATCC 43589 / DSM 3109 / JCM 10099 / NBRC 100826 / MSB8): dtd (Q9WZI9)
- Thermotoga neapolitana (strain ATCC 49049 / DSM 4359 / NBRC 107923 / NS-E): dtd (B9KAP7)
- Thermotoga petrophila (strain ATCC BAA-488 / DSM 13995 / JCM 10881 / RKU-1): dtd (A5IJ55)
- Thermotoga sp. (strain RQ2): dtd (B1L7X6)
- Thermus aquaticus: dtd (Q9KH11)
- Thermus thermophilus (strain ATCC 27634 / DSM 579 / HB8): dtd (Q5SJQ9)
- Thermus thermophilus (strain ATCC BAA-163 / DSM 7039 / HB27): dtd (Q72K35)
- Thioalkalivibrio sulfidiphilus (strain HL-EbGR7): dtd (B8GU25)
- Tolumonas auensis (strain DSM 9187 / NBRC 110442 / TA 4): dtd (C4L8J8)
- Trichlorobacter lovleyi (strain ATCC BAA-1151 / DSM 17278 / SZ) (Geobacter lovleyi): dtd (B3E9B8)
- Trichodesmium erythraeum (strain IMS101): dtd (Q119C3)
- Variovorax paradoxus (strain S110): dtd (C5CM14)
- Vibrio atlanticus (strain LGP32) (Vibrio splendidus (strain Mel32)): dtd (B7VHE8)
- Vibrio cholerae serotype O1 (strain ATCC 39315 / El Tor Inaba N16961): dtd (Q9KNJ7)
- Vibrio cholerae serotype O1 (strain ATCC 39541 / Classical Ogawa 395 / O395): dtd (A5F4Q7)
- Vibrio cholerae serotype O1 (strain M66-2): dtd (C3LSG8)
- Vibrio parahaemolyticus serotype O3:K6 (strain RIMD 2210633): dtd (Q87TE4)
- Vibrio vulnificus (strain CMCP6): dtd (Q8DDS3)
- Vibrio vulnificus (strain YJ016): dtd (Q7MQ06)
- Xanthomonas campestris pv. campestris (strain 8004): dtd (Q4UQ26)
- Xanthomonas campestris pv. campestris (strain ATCC 33913 / DSM 3586 / NCPPB 528 / LMG 568 / P 25): dtd (Q8P4H1)
- Xanthomonas citri pv. citri (strain 306): dtd (Q8PG32)
- Xanthomonas euvesicatoria pv. vesicatoria (strain 85-10) (Xanthomonas campestris pv. vesicatoria): dtd (Q3BNL9)
- Xanthomonas oryzae pv. oryzae (strain KACC10331 / KXO85): dtd (Q5H5B9)
- Xanthomonas oryzae pv. oryzae (strain MAFF 311018): dtd (Q2P814)
- Yarrowia lipolytica (strain CLIB 122 / E 150) (Yeast) (Candida lipolytica): DTD1 (Q6C7S6)
- Yersinia enterocolitica serotype O:8 / biotype 1B (strain NCTC 13174 / 8081): dtd (A1JHU4)
- Yersinia pestis: dtd (P58534)
- Yersinia pestis (strain Pestoides F): dtd (A4TSF7)
- Yersinia pestis bv. Antiqua (strain Angola): dtd (A9R655)
- Yersinia pestis bv. Antiqua (strain Antiqua): dtd (Q1C247)
- Yersinia pestis bv. Antiqua (strain Nepal516): dtd (Q1CN42)
- Yersinia pseudotuberculosis serotype I (strain IP32953): dtd (Q66GF4)
- Yersinia pseudotuberculosis serotype IB (strain PB1/+): dtd (B2JYL4)
- Yersinia pseudotuberculosis serotype O:1b (strain IP 31758): dtd (A7FCQ4)
- Yersinia pseudotuberculosis serotype O:3 (strain YPIII): dtd (B1JR03)
